Methylcholanthrene (part 1 of 2)
Mus musculus, Comparative Toxicogenomics Database, MeSH D008748

Methylcholanthrene results in increased expression of mRNA:
- Abcb1b, Adam8, Adamts4, Adcy7, Adh7, Alcam, Aldh3a1, Angptl2, Ank, Anln, Anxa8, Apcdd1, Aqp5, Arhgap11a, Arhgap22, Arl6ip5, Asf1b, Asic1, Aspm, Atad2, Aurka, Aurkb, Baiap2, Bcl6, Birc5, Bpgm, Brca1, Brip1, Bub1, Bub1b, Calm1, Capg, Casp3, Ccl2, Ccl7, Ccl8, Ccn1, Ccn3, Ccn5, Ccna2, Ccnb1, Ccnb2, Ccnd1, Ccne2, Cd300lb, Cd44, Cd48, Cda, Cdc20, Cdc25c, Cdc45, Cdc6, Cdca2, Cdca3, Cdca5, Cdca8, Xtbd1, Cdkn3, Cdt1, Cenpa, Cenpe, Cenpf, Cenph, Cenpi, Cenpk, Cenpu, Cep55, CES3, Chi3l1, Chic1, Ckap2, Ckap2l, Cks2, Clspn, Cntn1, Cpox, Csrp2, Cx3cl1, Dab2, Dck, Depdc1a, Depdc1b, Dhfr, Dlgap5, Dmp1, Dnajc9, Dtl, Dusp4, Dusp6, Dut, E2f7, E2f8, Ecm1, Ect2, Efnb1, Egr3, Eif1ax, Eif2b2, Eme1, Emp1, Eps8, Ercc6l, Ereg, Esco2, Espl1, Etv1, Etv5, Exo1, Fchsd2, Fgfr1, Fignl1, Fosl1, Fryl, Fut8, Fxyd5, Galnt15, Galnt7, Gas2l3, Gcat, Gch1, Gchfr, Gins3, Gins4, Gja1, Gmnn, Gnb4, Gpc1, Gpnmb, Gsdmd, Gsdme, Gtse1, H2ac23, Hacd4, Haspin, Hba-a1, Heph, Hmga1, Hmga2, Hmmr, Id2, Ier3, Ifitm6, Igfbp6, Il12rb1, Il18rap, Il1rl1, Iqgap3, Itga10, Itgbl1, Jun (PMID 20713471)
- Kcnk2, Kcnn4, Kif11, Kif18a, Kif20a, Kif22, Kif23, Kif2c, Kitl, Klf2, Klf5, Knstrn, Kntc1, Kpna2, Lgals2, Lgals3, Lif, Lmnb1, Lrr1, Lrrc8d, Lsm4, Lsm6, Ltbp1, Ly6a, Ly6c1, Mad1l1, Map2k3, Mastl, Mcm10, Mcm3, Mcm4, Mcm5, Mcm6, Melk, Mfap3l, Mki67, Mmp13, Mmp3, Msln, Nasp, Ncapg2, Ncaph, Ndc80, Ndrg4, Nek2, Nfe2l2, Nfkbiz, Ngf, Niban1, Nop58, Nqo2, Nrn1, Nudt21, Nusap1, Oip5, Olfm1, Pals2, Pbk, Peli2, Phex, Pik3r5, Pla2g7, Plk4, Pola1, Pole2, Ppih, Prc1, Psrc1, Pter, Ptges, Ptgs1, Ptgs2, Pttg1, Pxylp1, Racgap1, Rad51, Rad51ap1, Rad54l, Rbpj, Rfc3, Rfc4, Rpa2, Rrm2, Sema5a, Sema6d, Sema7a, Sgo1, Shc4, Shcbp1, Siva1, Skic8, Slc27a1, Slfn9, Spag5, Spc24, Spc25, Spdl1, Spred1, Spred2, Spry2, Stmn1, Styk1, Tcf19, Thbd, Tiparp, Tipin, Tk1, Tm4sf1, Tmem119, Tnfrsf22, Tnfrsf23, Tnfrsf9, Top2a, Tpd52, Tpst1, Tpx2, Trib2, Trip13, Troap, Tslp, Tspan8, Ttk, Tubb4b, Ube2c, Ube2t, Ubtd1, Upp1, Vav3, Wwtr1, Xdh, Zdhhc2, Zfp467, Zwilch (PMID 20713471)
- Akr1c12, Bri3bp, Cd300e, Cd5, Ceacam19, Chd1l, Chd8, Ddx17, Ear2, Eif4ebp2, Elovl3, Hpcal4, Hpgd, Ighg, Ighm, Il7r, Kctd1, Kmt2e, Map2k1, Mir15a, Mir2137, Mir362, Mir466g, Mir497, Mir5112, Mir5131, Or8j3c, Otulinl, Pdzd8, Ptger4, Rasal3, Scgb2b26, Slc15a2, Spib, Tmem184b, Usp9x, Vmn1r65, Wdfy4 (PMID 25926378)
- Arrb1, Birc3, Bmf, C1s2, C3, Ccne1, Egr2, Hdac5, Ifit2, Ifnb1, Il6, Mmp13, Nfkbia, Psmb8, Psme2, Ptx3, Rac1, Selp, Stat2, Tap1, Tap2, Traf1, Ugt1a10, Usp18 (PMID 29554273)
- Ahr, Gpx1, Gsr, Gss, Keap1, Mapk1, Sod1, Sod2 (PMID 23712962)
- Cyp2a4, Cyp2a5, Cyp2b9, Cyp2c29, Cyp2c37, Cyp2d9, Cyp3a11 (PMID 30503582)
- Il1b, Star, Tnf (PMID 35487396)
- Abcb1a, Slco1b2 (PMID 27160211)
- Cryz, Gsta2 (PMID 15297030)
- Cyp1a1, Cyp1a2 (PMID 11356909)
- Fmo2, Fmo3 (PMID 20570689)
- Por, Socs3 (PMID 23169610)
- Sult1a1, Ugt1a6a (PMID 19525444)
- Abcb1b (PMID 11096091)
- Abcb6 (PMID 22761424)
- Ahrr (PMID 11423533)
- Cdkn1a (PMID 15882963)
- Cyp1b1 (PMID 10402558)
- Nqo1 (PMID 15337587)
- Psmb5 (PMID 16723119)
- Vegfa (PMID 15585370)

Methylcholanthrene results in decreased expression of mRNA:
- Abca1, Abi3bp, Acta2, Adamts12, Adamts2, Akap13, Ank2, Apod, Aspn, Bdh2, Calcrl, Cask, Ccl5, Ccn4, Cdh13, Col11a1, Col3a1, Col5a1, Col5a2, Col8a1, Cotl1, Csmd3, Dact1, Dbn1, Dclk1, Deptor, Dyrk2, Efna5, Enpep, Enpp2, Fdps, Fmod, Fst, Fstl1, Gab2, Gadd45a, Galnt18, Gpcpd1, H3f3b, Hipk2, Hmgcs1, Idi1, Ifi27, Ifi44, Ifit1, Ifit3, Immp2l, Jag1, Kctd5, Lox, Lum, Malat1, Marcks, Matn2, Mid1, Msmo1, Mx2, Myl9, Myo1d, Myo7a, Ncam1, Nck2, Nherf2, Nr4a1, Nrep, Nsdhl, Oas1a, Ogn, Osr2, P2rx7, Pard6b, Pcdh18, Pcdh7, Pcdhb9, Pdlim5, Pknox2, Plekhg2, Plpp3, Postn, Prickle2, Prkd3, Ptgfr, Ptn, Rbms3, Rhox5, Rnd3, Rnf157, Robo1, Ror1, Rsad2, Rtp4, Slc9a9, Slfn2, Slfn8, Slit2, Sox4, Sparcl1, Stau2, Synm, Tnc, Tnfrsf21, Trim63, Trp53inp2, Usp18, Wwox, Zc3h8, Zfp521 (PMID 20713471)
- Cd3d, Defb46, Fabp4, Fmo3, Mir130b, Mir145a, Mir211, Mir3090, Mir3102, Mir32, Mir425, Mir5132, Mir6238, Mir669c, Mir92-2, Or11h4, Or6s1, Scai, Serpina3f, Slf2, Snord116, Sp140, Sptssa, Uck2, Vmn1r121, Vmn1r80, Zcchc9 (PMID 25926378)
- Bcl2, Crem, Cyp11a1, Dazl, Ddx4, Gdnf, Hmgcr, Ldlr, Msh4, Msh5, Mybl2, Pgk2, Sod2, Sycp3, Zfp37 (PMID 35487396)
- Acta1, Ccl17, Irs1, Lama4, Mmp13, Mmp9, Nfatc2, Nxn, Tff3 (PMID 29554273)
- Cish, Cyp2d9, Ghr, Jak2, Mup2 (PMID 22978700)
- Cyp2b10, Cyp2e1 (PMID 30503582)
- Cyp3a11 (PMID 23846873)
- Gsta1 (PMID 23712962)
- Kng1 (PMID 11549291)

Methylcholanthrene results in increased activity of protein:
- Gata6, Nfya (PMID 16271038)
- Gsr, Gss (PMID 23712962)
- Sult1a1, Ugt1a6a (PMID 19525444)
- Ahr (PMID 16109480)
- Cryz (PMID 15297030)
- Cyp1a1 (PMID 12505372)
- Cyp1a2 (PMID 16639589)
- Ephx1 (PMID 3621371)
- Nqo1 (PMID 15337587)
- Por (PMID 22978700)
- Psmb5 (PMID 16723119)
- Xdh (PMID 11243847)

Methylcholanthrene results in increased expression of protein:
- Nfe2l2, Psmb5, Psmb6, Psmb7 (PMID 16723119)
- Cyp1a1 (PMID 11158718)
- Cyp1a2 (PMID 16167840)
- Cyp1b1 (PMID 11922910)
- Ghr (PMID 23169610)
- Nqo1 (PMID 23712962)

Methylcholanthrene affects the expression of mRNA:
- Cyp17a1, Kit, Mybl1, Vcam1 (PMID 35487396)
- Mir130a, Mir345 (PMID 25926378)
- Usp17la (PMID 20713471)

Methylcholanthrene results in decreased expression of protein:
- Ahr (PMID 11158718)
- Cyp3a11 (PMID 22978700)
- Cyp3a41a (PMID 23846873)
- Kng1 (PMID 11549291)

Methylcholanthrene binds to protein:
- Ahr (PMID 15297030)

Methylcholanthrene affects the expression of protein:
- Cyp2d9 (PMID 23169610)

Methylcholanthrene results in decreased activity of protein:
- Ephx2 (PMID 3621371)

Methylcholanthrene results in increased mutagenesis of gene:
- Kras (PMID 11195466)

Interactions in context:
- Methylcholanthrene promotes the reaction [TRP53 protein binds to ABCB1B promoter] (PMID 11096091)
- [Methylcholanthrene co-treated with Nanotubes, Carbon] results in decreased expression of ABCB4 mRNA (PMID 25926378)
- [Methylcholanthrene co-treated with Nanotubes, Carbon] results in decreased expression of ADGRG5 mRNA (PMID 25926378)
- [Methylcholanthrene co-treated with Nanotubes, Carbon] results in increased expression of ADGRG5 mRNA (PMID 25926378)
- [Methylcholanthrene co-treated with Tetradecanoylphorbol Acetate] results in increased expression of ADORA2A mRNA (PMID 23519560)
- [Methylcholanthrene co-treated with Tetradecanoylphorbol Acetate] results in increased expression of ADORA3 mRNA (PMID 23519560)
- [Methylcholanthrene co-treated with Tetradecanoylphorbol Acetate] results in increased expression of ADRA2A mRNA (PMID 23519560)
- AHR affects the reaction [Methylcholanthrene results in increased activity of and results in increased expression of CYP1A1 protein] (PMID 19853001)
- AHR affects the reaction [Methylcholanthrene results in increased expression of CYP1A1 mRNA] (PMID 19853001)
- AHR affects the susceptibility to Methylcholanthrene (PMID 12117779)
- AHR gene mutant form inhibits the reaction [Methylcholanthrene results in decreased expression of CYP3A11 mRNA] (PMID 23846873)
- AHR protein affects the reaction [Methylcholanthrene affects the expression of CYP1A1 mRNA] (PMID 12700417)
- AHR protein affects the reaction [Methylcholanthrene results in increased expression of FMO3 mRNA] (PMID 20570689)
- AHR protein promotes the reaction [Methylcholanthrene results in decreased expression of KNG1 mRNA] (PMID 11549291)
- AHR protein promotes the reaction [Methylcholanthrene results in decreased expression of KNG1 protein] (PMID 11549291)
- AHR protein promotes the reaction [Methylcholanthrene results in increased activity of CRYZ protein] (PMID 15297030)
- AHR protein promotes the reaction [Methylcholanthrene results in increased activity of XDH protein] (PMID 11243847)
- AHR protein promotes the reaction [Methylcholanthrene results in increased expression of CYP1A1 mRNA] (PMID 6749129)
- AHR protein promotes the reaction [Methylcholanthrene results in increased expression of CYP1A1 protein] (PMID 6749129)
- AHR protein promotes the reaction [Methylcholanthrene results in increased expression of CYP1A2 mRNA] (PMID 6749129)
- AHR protein promotes the reaction [Methylcholanthrene results in increased expression of CYP1A2 protein] (PMID 6749129)
- AHR results in increased susceptibility to Methylcholanthrene (PMID 20570779)
- Capsaicin inhibits the reaction [Methylcholanthrene results in increased activity of and results in increased localization of AHR protein] (PMID 21250977)
- CTNNB1 protein affects the reaction [[Methylcholanthrene binds to and results in increased activity of AHR protein] which results in increased expression of CYP1A1 mRNA] (PMID 21498875)
- Curcumin inhibits the reaction [Methylcholanthrene binds to AHR protein] (PMID 17880909)
- Cycloheximide promotes the reaction [Methylcholanthrene promotes the reaction [AHR protein binds to CYP1A1 enhancer]] (PMID 20570689)
- Methylcholanthrene binds to and affects the localization of AHR protein (PMID 21292640, 8163516)
- [Methylcholanthrene binds to and affects the localization of AHR protein] promotes the reaction [[AHR protein binds to CYP1A1 enhancer] which results in increased expression of CYP1A1 mRNA] (PMID 21292640)
- [Methylcholanthrene binds to and affects the localization of AHR protein] which results in increased expression of CYP1A1 mRNA (PMID 21292640)
- Methylcholanthrene binds to and results in increased activity of AHR protein (PMID 15585370, 17880909, 18835618)
- [Methylcholanthrene binds to and results in increased activity of AHR protein] which results in increased expression of CYP1A1 mRNA (PMID 21498875)
- [Methylcholanthrene binds to and results in increased activity of AHR protein] which results in increased expression of CYP1A2 mRNA (PMID 21498875)
- Methylcholanthrene inhibits the reaction [Tetrachlorodibenzodioxin binds to AHR protein] (PMID 3005314)
- Methylcholanthrene inhibits the reaction [Tetrachlorodibenzodioxin results in increased activity of [SRC protein binds to AHR protein]] (PMID 8937476)
- Methylcholanthrene promotes the reaction [AHR protein binds to CYP1A1 enhancer] (PMID 20570689)
- Methylcholanthrene promotes the reaction [AHR protein binds to CYP1A1 promoter] (PMID 19853001)
- Methylcholanthrene results in increased activity of and results in increased localization of AHR protein (PMID 21250977)
- omeprazole sulfide inhibits the reaction [Methylcholanthrene results in increased activity of AHR protein] (PMID 16109480)
- Raloxifene Hydrochloride inhibits the reaction [Methylcholanthrene binds to AHR protein] (PMID 24481452)
- [Tetradecanoylphorbol Acetate co-treated with Methylcholanthrene] results in increased expression of AHRR mRNA (PMID 11423533)
- Cycloheximide promotes the reaction [Methylcholanthrene promotes the reaction [ARNT protein binds to CYP1A1 enhancer]] (PMID 20570689)
- Methylcholanthrene promotes the reaction [ARNT protein binds to CYP1A1 enhancer] (PMID 20570689)
- [Methylcholanthrene co-treated with Tetradecanoylphorbol Acetate] results in increased expression of ART3 mRNA (PMID 23519560)
- [Methylcholanthrene co-treated with Nanotubes, Carbon] results in increased expression of ASCL1 mRNA (PMID 25926378)
- [Methylcholanthrene co-treated with Tetradecanoylphorbol Acetate] results in decreased expression of ATP6V1C2 mRNA (PMID 23519560)
- [Methylcholanthrene co-treated with Nanotubes, Carbon] results in increased expression of BCL10 mRNA (PMID 25926378)
- [Methylcholanthrene co-treated with Nanotubes, Carbon] results in decreased expression of BCL2A1A mRNA (PMID 25926378)
- [Methylcholanthrene co-treated with Tetradecanoylphorbol Acetate] results in increased expression of BST1 mRNA (PMID 23519560)
- [Methylcholanthrene co-treated with Nanotubes, Carbon] results in decreased expression of C1QBP mRNA (PMID 25926378)
- [Methylcholanthrene co-treated with Tetradecanoylphorbol Acetate] results in decreased expression of C4A mRNA (PMID 23519560)
- [Methylcholanthrene co-treated with Tetradecanoylphorbol Acetate] results in decreased expression of C4B mRNA (PMID 23519560)
- [Methylcholanthrene co-treated with Nanotubes, Carbon] results in decreased expression of C6 mRNA (PMID 25926378)
- [Methylcholanthrene co-treated with Tetradecanoylphorbol Acetate] results in decreased expression of CACNA1G mRNA (PMID 23519560)
- [Methylcholanthrene co-treated with Tetradecanoylphorbol Acetate] results in increased expression of CAMK2B mRNA (PMID 23519560)
- [Methylcholanthrene co-treated with Nanotubes, Carbon] results in decreased expression of CCL19 mRNA (PMID 25926378)
- [Methylcholanthrene co-treated with Tetradecanoylphorbol Acetate] results in decreased expression of CCL8 mRNA (PMID 23519560)
- [Methylcholanthrene co-treated with Tetradecanoylphorbol Acetate] results in decreased expression of CCL9 mRNA (PMID 23519560)
- [Butylated Hydroxytoluene co-treated with Methylcholanthrene] results in increased expression of CD44 mRNA alternative form (PMID 15390079)
- [Methylcholanthrene co-treated with Nanotubes, Carbon] results in decreased expression of CD96 mRNA (PMID 25926378)
- [Methylcholanthrene co-treated with Nanotubes, Carbon] results in decreased expression of CDH5 mRNA (PMID 25926378)
- SB 203580 inhibits the reaction [Methylcholanthrene results in increased expression of CDKN1A mRNA] (PMID 15882963)
- [Methylcholanthrene co-treated with Tetradecanoylphorbol Acetate] results in decreased expression of CEBPA mRNA (PMID 23519560)
- [Capsaicin results in increased activity of CEBPB protein] inhibits the reaction [Methylcholanthrene results in increased expression of CYP1A1 mRNA] (PMID 21250977)
- [Capsaicin results in increased activity of CEBPB protein] inhibits the reaction [Methylcholanthrene results in increased expression of CYP1A1 protein] (PMID 21250977)
- [Methylcholanthrene co-treated with Nanotubes, Carbon] results in decreased expression of CHFR mRNA (PMID 25926378)
- [Methylcholanthrene co-treated with Nanotubes, Carbon] results in decreased expression of CHIC2 mRNA (PMID 25926378)
- [Methylcholanthrene co-treated with Tetradecanoylphorbol Acetate] results in increased expression of CHRNB1 mRNA (PMID 23519560)
- [Methylcholanthrene co-treated with Nanotubes, Carbon] results in decreased expression of CMIP mRNA (PMID 25926378)
- Copper inhibits the reaction [Methylcholanthrene results in increased activity of CRYZ protein] (PMID 15297030)
- Copper inhibits the reaction [Methylcholanthrene results in increased expression of CRYZ mRNA] (PMID 15297030)
- Lead inhibits the reaction [Methylcholanthrene results in increased expression of CRYZ mRNA] (PMID 15297030)
- Lead promotes the reaction [Methylcholanthrene results in increased activity of CRYZ protein] (PMID 15297030)
- Mercury promotes the reaction [Methylcholanthrene results in increased activity of CRYZ protein] (PMID 15297030)
- Mercury promotes the reaction [Methylcholanthrene results in increased expression of CRYZ mRNA] (PMID 15297030)
- CTNNB1 gene mutant form affects the reaction [Methylcholanthrene results in increased expression of CYP1A1 mRNA] (PMID 25174530)
- CTNNB1 gene mutant form affects the reaction [Methylcholanthrene results in increased expression of CYP1A2 mRNA] (PMID 25174530)
- CTNNB1 protein affects the susceptibility to Methylcholanthrene (PMID 21498875)
- CTNNB1 protein results in increased susceptibility to Methylcholanthrene (PMID 25174530)
- [Methylcholanthrene co-treated with Tetradecanoylphorbol Acetate] results in decreased expression of CXCL10 mRNA (PMID 23519560)
- [Methylcholanthrene co-treated with Tetradecanoylphorbol Acetate] results in decreased expression of CXCL12 mRNA (PMID 23519560)
- [Methylcholanthrene co-treated with Tetradecanoylphorbol Acetate] results in decreased expression of CXCL5 mRNA (PMID 23519560)
- 2-methyl-2H-pyrazole-3-carboxylic acid (2-methyl-4-o-tolylazophenyl)amide inhibits the reaction [Methylcholanthrene results in increased activity of and results in increased expression of CYP1A1 protein] (PMID 19853001)
- 2-methyl-2H-pyrazole-3-carboxylic acid (2-methyl-4-o-tolylazophenyl)amide inhibits the reaction [Methylcholanthrene results in increased expression of CYP1A1 mRNA] (PMID 19853001)
- Arsenic inhibits the reaction [Methylcholanthrene results in increased activity of CYP1A1 protein] (PMID 15337587)
- Arsenic promotes the reaction [Methylcholanthrene results in increased expression of CYP1A1 mRNA] (PMID 15337587)
- Arsenic promotes the reaction [Methylcholanthrene results in increased expression of CYP1A1 protein] (PMID 15337587)
- Cadmium inhibits the reaction [Methylcholanthrene results in increased activity of CYP1A1 protein] (PMID 15337587)
- Cadmium promotes the reaction [Methylcholanthrene results in increased expression of CYP1A1 mRNA] (PMID 15337587)
- Cadmium promotes the reaction [Methylcholanthrene results in increased expression of CYP1A1 protein] (PMID 15337587)
- Capsaicin inhibits the reaction [Methylcholanthrene results in increased expression of CYP1A1 mRNA] (PMID 21250977)
- Capsaicin inhibits the reaction [Methylcholanthrene results in increased expression of CYP1A1 protein] (PMID 21250977)
- Chromium inhibits the reaction [Methylcholanthrene results in increased activity of CYP1A1 protein] (PMID 15337587)
- Chromium promotes the reaction [Methylcholanthrene results in increased expression of CYP1A1 mRNA] (PMID 15337587)
- Chromium promotes the reaction [Methylcholanthrene results in increased expression of CYP1A1 protein] (PMID 15337587)
- Copper inhibits the reaction [Methylcholanthrene results in increased activity of CYP1A1 protein] (PMID 15297030)
- Copper inhibits the reaction [Methylcholanthrene results in increased expression of CYP1A1 mRNA] (PMID 15297030)
- Copper inhibits the reaction [Methylcholanthrene results in increased expression of CYP1A1 protein] (PMID 15297030)
- Cycloheximide promotes the reaction [Methylcholanthrene results in increased expression of CYP1A1 mRNA] (PMID 20570689, 9233375)
- CYP1A1 gene mutant form promotes the reaction [Methylcholanthrene results in increased expression of CYP1A2 mRNA] (PMID 32726451)
- CYP1A1 gene mutant form results in decreased susceptibility to Methylcholanthrene (PMID 32726451)
- CYP1A2 gene mutant form promotes the reaction [Methylcholanthrene results in increased expression of CYP1A1 mRNA] (PMID 32726451)
- Lead inhibits the reaction [Methylcholanthrene results in increased activity of CYP1A1 protein] (PMID 15297030)
- Lead inhibits the reaction [Methylcholanthrene results in increased expression of CYP1A1 mRNA] (PMID 15297030)
- Mercury inhibits the reaction [Methylcholanthrene results in increased activity of CYP1A1 protein] (PMID 15297030)
- Mercury promotes the reaction [Methylcholanthrene results in increased expression of CYP1A1 mRNA] (PMID 15297030)
- Mercury promotes the reaction [Methylcholanthrene results in increased expression of CYP1A1 protein] (PMID 15297030)
- Methylcholanthrene results in increased activity of and results in increased expression of CYP1A1 protein (PMID 19853001)
- Methylcholanthrene results in increased expression of and results in increased activity of CYP1A1 protein (PMID 23169610)
- POR gene mutant form inhibits the reaction [Methylcholanthrene results in increased activity of CYP1A1 protein] (PMID 23169610)
- CYP1A2 affects the susceptibility to Methylcholanthrene (PMID 19772856)
- CYP1A2 gene mutant form results in increased susceptibility to Methylcholanthrene (PMID 32726451)
- CYP1B1 protein results in increased chemical synthesis of Methylcholanthrene metabolite (PMID 11922910)
- CYP1B1 protein results in increased metabolism of Methylcholanthrene (PMID 11922910)
- Methylcholanthrene results in decreased expression of and results in decreased activity of CYP2D9 protein (PMID 22978700)
- POR gene mutant form inhibits the reaction [Methylcholanthrene affects the expression of CYP2D9 protein] (PMID 23169610)
- Methylcholanthrene inhibits the reaction [POR gene mutant form results in decreased expression of CYP3A11 mRNA] (PMID 23846873)
- [Methylcholanthrene co-treated with Tetradecanoylphorbol Acetate] results in decreased expression of DAPK1 mRNA (PMID 23519560)
- [Methylcholanthrene co-treated with Tetradecanoylphorbol Acetate] results in increased expression of DAPK2 mRNA (PMID 23519560)
- [Methylcholanthrene co-treated with Tetradecanoylphorbol Acetate] results in increased expression of EIF4E1B mRNA (PMID 23519560)
- [Methylcholanthrene co-treated with Tetradecanoylphorbol Acetate] results in increased expression of ELMO1 mRNA (PMID 23519560)
- [Methylcholanthrene co-treated with Tetradecanoylphorbol Acetate] results in decreased expression of EPAS1 mRNA (PMID 23519560)
- [Methylcholanthrene co-treated with Tetradecanoylphorbol Acetate] results in increased expression of EPHB6 mRNA (PMID 23519560)
- [Methylcholanthrene co-treated with Tetradecanoylphorbol Acetate] results in increased expression of F11R mRNA (PMID 23519560)
- [Methylcholanthrene co-treated with Nanotubes, Carbon] results in decreased expression of FABP4 mRNA (PMID 25926378)
- [Methylcholanthrene co-treated with Tetradecanoylphorbol Acetate] results in decreased expression of FAS mRNA (PMID 23519560)
- [Methylcholanthrene co-treated with Nanotubes, Carbon] results in decreased expression of FCRL5 mRNA (PMID 25926378)
- [Methylcholanthrene co-treated with Tetradecanoylphorbol Acetate] results in increased expression of FGF1 mRNA (PMID 23519560)
- [Methylcholanthrene co-treated with Tetradecanoylphorbol Acetate] results in decreased expression of FGF10 mRNA (PMID 23519560)
- [Methylcholanthrene co-treated with Tetradecanoylphorbol Acetate] results in increased expression of FGF18 mRNA (PMID 23519560)
- [Methylcholanthrene co-treated with Tetradecanoylphorbol Acetate] results in decreased expression of FGF7 mRNA (PMID 23519560)
- [Methylcholanthrene co-treated with Tetradecanoylphorbol Acetate] results in decreased expression of FGFR2 mRNA (PMID 23519560)
- Methylcholanthrene promotes the reaction [TRP53 protein binds to FMO3 5' UTR] (PMID 20570689)
- FOXM1 protein affects the susceptibility to Methylcholanthrene (PMID 18345025, 19672312)
